Schematic illustration of the current working hypothesis on IFNT signaling in ovine uterine stroma and uterine glandular epithelium compared to uterine luminal (LE) and supferficial glandular (sGE) epithelia
Roles of Conceptus Secretory Proteins in Establishment and Maintenance of Pregnancy in Ruminants. Fuller W. Bazer, et al. Asian-Australas J Anim Sci. 2012 Jan;25(1):1-16. PMC4092924, F2

A schematic illustration of the current working hypothesis on IFNT signaling in ovine uterine stroma and uterine glandular epithelium compared to uterine luminal (LE) and supferficial glandular (sGE) epithelia. IFNT binds to a common Type I IFN receptor, IFNAR1 and IFNAR2, containing tyrosine kinase such as JAK1 and TYK2 to activate the JAK/STAT cell signaling pathway. Phosphorylated STAT1 binds phosphorylated STAT2 to form a heterodimer and translocates to the nucleus after forming a heterotrimeric transcriptional complex by binding with ISGF3G, collectively termed ISGF3. In addition to STAT1/2 heterodimerization, Type I IFN induces formation of phosphorylated STAT1 homodimers termed GAF. In the nucleus, ISGF3 binds to IFN-stimulated response element (ISRE) in promoter regions of ISGs to activate transcription in cooperation with several coactivators. Similarly, GAF enters the nucleus, binds to GAS elements, and stimulates transcription of ISGs. IFNT-induced IRF2 blocks expression of classical interferon stimulated genes in uterine LE/sGE. Legend: IFNT = Interferon tau; IFNAR = Type I IFN receptor; JAK1 = Janus kinase 1; TYK2 = Tyrosine kinase 2; STAT = Signal transducers and activators of transcription; GAF = Gamma interferon activation factor; GAS = Gamma interferon activation sequence; IRF1 = Interferon regulatory factor 1; ISGF3G = IFN-stimulated transcription factor 3, gamma 48-k Da; ISGF3 = IFN-stimulated transcription factor 3; ISRE = IFN-stimulated response element; ISG = IFNT-stimulated gene; ISG15 = IFNT-stimulated gene 15; B2M = beta-2-microglobulin; MHC = Major histocompatibility complex; OAS = Oligoadenylate synthetase; CXCL10 = Chemokine C-X-C motif ligand 10; IFI56 = Interferon-induced protein 56; GBP2 = Guanylate binding protein 2, interferon inducible (Adapted from )).

Automatic matches of the figure's words to Homo sapiens gene names (unchecked): TYK2, AK1, STAT2, STAT1, ISG15, B2M, CXCL10, GBP2, IRF1, CST3, IGFBP1, LIFR, SLC2A1, SLC5A11, SLC7A2, IRF2
Automatic matches of the figure's words to Mus musculus gene names (unchecked): Tyk2, Ak1, Stat2, Stat1, Isg15, B2m, mic, Cxcl10, Gbp2, Irf1, Cst3, Igfbp1, Lifr, Slc2a1, Slc5a11, Slc7a2, Irf2
